# AscG regulon

Organism: Enterobacter sp. 638
Source: RegPrecise 3
Regulator type: Transcription factor
Regulation mode: repressor
Size: 11 genes in 5 operons
Method: comparative genomics reconstruction; positions are relative to the first gene's start codon

Regulated operons:
- bglF. Sites: CACGGAAACCGGTTACAGTA at -215 (score 5.5); TACAGTAACCGGTTGCAGAG at -202 (score 5). Genes: bglF (Ent638_0526): PTS system, beta-glucoside-specific IIC component (EC 2.7.1.69).
- celA-celB-bglB-celC-bglP. Site: AATGGAAACCGGTTTCCATA at -72 (score 4.7). Genes: celA (Ent638_0038): PTS system, cellobiose-specific IIB component (EC 2.7.1.69); celB (Ent638_0037): PTS system, cellobiose-specific IIC component (EC 2.7.1.69); bglB (Ent638_0036): Beta-glucosidase (EC 3.2.1.21); celC (Ent638_0035): PTS system, cellobiose-specific IIA component (EC 2.7.1.69); bglP (Ent638_0034): putative outer membrane porin for beta-glucoside utilization.
- celA2-celC2. Site: AATTGAAACCGGTTTCATAG at -126 (score 5.4). Genes: celA2 (Ent638_0200): PTS system, cellobiose-specific IIB component (EC 2.7.1.69); celC2 (Ent638_0199): PTS system, cellobiose-specific IIA component (EC 2.7.1.69).
- ascG. Site: ATAGGAAACCGGTTTCACAA at -182 (score 6.7). Genes: ascG (Ent638_3187): Transcriptional repressor of arbutine, salicine, cellibiose utilization, LacI family.
- ascF-ascB. Site: TTGTGAAACCGGTTTCCTAT at -52 (score 5.6). Genes: ascF (Ent638_3188): PTS system, arbutin-, cellobiose-, and salicin-specific IIBC component (EC 2.7.1.69); ascB (Ent638_3189): 6-phospho-beta-glucosidase ascB (EC 3.2.1.86).

Biological process: Beta-glucosides utilization; Cellobiose utilization
Effector: Cellobiose-6-phosphate; Beta-glucoside-6-phosphate
Regulator family: LacI
Regulator locus tag: Ent638_3187
Regulog: AscG - Enterobacteriales
